SREBP (Sterol Regulatory Element-Binding Protein) pathway: a regulatory bridge between carotenogenesis and sterol biosynthesis in the carotenogenic yeast Xanthophyllomyces dendrorhous
The SREBP (Sterol Regulatory Element-Binding Protein) pathway: a regulatory bridge between carotenogenesis and sterol biosynthesis in the carotenogenic yeast Xanthophyllomyces dendrorhous. Melissa Gómez, et al. Biol Res. 2021;54:34. PMC8549280, F1

Biosynthesis of astaxanthin and ergosterol in X. dendrorhous. The production of carotenoids and sterols requires isopentenyl pyrophosphate (IPP) from the mevalonate pathway []. Carotenoid biosynthesis begins with the production of geranylgeranyl pyrophosphate (GGPP) from farnesyl pyrophosphate (FPP) and IPP by GGPP synthase encoded by crtE [, ]. Then, the bi-functional enzyme phytoene-β-carotene synthase encoded by crtYB condenses two GGPP molecules producing phytoene []. Subsequently, phytoene undergoes four desaturation reactions carried out by the phytoene desaturase enzyme encoded by crtI, producing lycopene []. The cyclization of both ends of lycopene by the lycopene cyclase activity of the phytoene-β-carotene synthase produces β-carotene [], which is then transformed into astaxanthin via intermediate xanthophylls. To date, X. dendrorhous is the only known organism that produces astaxanthin from β-carotene through a cytochrome P450 system [], which is composed of the cytochrome P450 enzyme astaxanthin synthase (CrtS, encoded by crtS) [, ] and a cytochrome P450 reductase (CPR) (named CrtR in X. dendrorhous, encoded by crtR) []. CrtS catalyzes the hydroxylation and ketolation of carbons at positions 3 and 4, respectively, of each end ring of β-carotene to finally produce astaxanthin [], while CrtR assists CrtS in these reactions []. In ergosterol biosynthesis, two cytochrome P450 enzymes are involved, which are encoded by CYP51 (lanosterol 14α-demethylase) [] and CYP61 (C-22 sterol desaturase) []. Arrows: catalytic steps with the corresponding enzyme encoding gene. Genes in red: Direct Sre1 targets identified by ChIP-exo []. CrtR was included as a redox partner of the cytochrome P450 monooxygenases Cyp51, Cyp61 and CrtS, and squalene epoxidase (ERG1). 3-hydroxy-3-methylglutaryl-CoA (HMG-CoA), mevalonate (MVA), dimethylallyl-pyrophosphate (DMAPP). Other genes: ERG10 (acetyl-CoA C-acetyltransferase), HMGS (HMG-CoA synthase), HMGR (HMG-CoA reductase), MVK (mevalonate kinase), PMK (phosphomevalonate kinase), MVD (mevalonate diphosphate decarboxylase), idi (IPP isomerase), FPS (FPP synthase). ERG represent to enzyme-encoding genes involved in ergosterol biosynthesis identified in Saccharomyces cerevisiae. Figure adapted from []

Automatic matches of the figure's words to Homo sapiens gene names (unchecked): KLHL27, MVK, MVD
